GABA B receptor activation

Organism: Homo sapiens
Source: Reactome R-HSA-977444; GO: chemical synaptic transmission (GO:0007268)

Parent pathway: GABA receptor activation
Sub-pathways:
- Activation of GABAB receptors

Functional GABA B receptors are heteromers of GABA B1 and B2 subunits, complexed with G protein alpha-i, 0, beta, and gamma subunits. They function as metabotropic receptors. When GABA is bound to the B1 sub-unit, the B2 subunit undergoes a conformational change that releases the G alpha-i G0 dimer (which binds and inactivates cytosolic adenylate cyclase) and the G beta G gamma dimer (which activates the GIRK (KIR3) potassium channel) (Pinard et al. 2010).
PMID: 20655485

Steps:

Step 1: GABAB heterodimeric receptor binds GABA
Gamma-aminobutyric acid (GABA) is the chief inhibitory neurotransmitter in the mammalian central nervous system. GABA exerts its effects through two ligand-gated channels and a the GPCR GABAB (Kaupmann K et al, 1998), which acts through G proteins to regulate potassium and calcium channels. GABAB can only bind GABA once it forms a heterodimer composed of the GABABR1 and GABABR2 receptors (White JH et al, 1998). The effects of this dimer are mediated by coupling to the G protein alpha i subunit, which inhibits adenylyl cyclase (Odagaki & Koyama 2001).
Equation: GABBR1:GABBR2 [plasma membrane] + GABA [extracellular region] → GABBR1:GABBR2:GABA [plasma membrane]
Where:
  GABBR1:GABBR2 = complex of GABBR2, GABBR1
  GABA = gamma-aminobutyric acid zwitterion
  GABBR1:GABBR2:GABA = complex of GABBR1:GABBR2, GABA
PMID: 9872316, 9844003, 11121889
Follows, from another pathway: Release of GABA at the synapse (in GABA synthesis, release, reuptake and degradation)
Leads on, in another pathway, to: Binding of Gbeta/gamma to GIRK/Kir3 channels (in Inhibition of voltage gated Ca2+ channels via Gbeta/gamma subunits); Liganded Gi-activating GPCRs bind inactive heterotrimeric G-protein Gi (in G alpha (i) signalling events); Association of GABA B receptor with G protein beta-gamma subunits (in Inhibition of voltage gated Ca2+ channels via Gbeta/gamma subunits)

Participating genes (sub-pathways included) (43): ADCY1, ADCY2, ADCY3, ADCY4, ADCY5, ADCY6, ADCY7, ADCY8, ADCY9, GABBR1, GABBR2, GNAI1, GNAI2, GNAI3, GNAL, GNAT3, GNB1, GNB2, GNB3, GNB4, GNB5, GNG10, GNG11, GNG12, GNG13, GNG2, GNG3, GNG4, GNG5, GNG7, GNG8, GNGT1, GNGT2, KCNJ10, KCNJ12, KCNJ15, KCNJ16, KCNJ2, KCNJ3, KCNJ4, KCNJ5, KCNJ6, KCNJ9